RHEA:85687: queuosine + H2O = queuine + D-ribose

Left side:
- queuosine: CHEBI:60193; formula C17H23N5O7, charge 0; SMILES Nc1nc2c(c(CN[C@H]3C=C[C@H](O)[C@@H]3O)cn2[C@@H]2O[C@H](CO)[C@@H](O)[C@H]2O)c(=O)[nH]1
- H2O [water]: CHEBI:15377; formula H2O, charge 0; SMILES O
Right side:
- queuine: CHEBI:17433; formula C12H15N5O3, charge 0; SMILES Nc1nc2[nH]cc(CN[C@H]3C=C[C@H](O)[C@@H]3O)c2c(=O)[nH]1
- D-ribose [D-ribofuranose]: CHEBI:47013; formula C5H10O5, charge 0; SMILES OC[C@H]1OC(O)[C@H](O)[C@@H]1O
Reaction SMILES (left to right): NC1=NC2=C(C(=O)N1)C(CN[C@H]1C=C[C@H](O)[C@@H]1O)=CN2[C@@H]1O[C@H](CO)[C@@H](O)[C@H]1O.[H]O[H]>>NC1=NC2=C(C(=O)N1)C(CN[C@H]1C=C[C@H](O)[C@@H]1O)=CN2.OC[C@H]1OC(O)[C@H](O)[C@@H]1O
Status: approved, chemically balanced.
Cross-references: MetaCyc RXN-21033

Literature: PMID:31481610
